1,1-diethyl-2-hydroxy-2-nitrosohydrazine
Sepia officinalis, Comparative Toxicogenomics Database, MeSH C084012

1,1-diethyl-2-hydroxy-2-nitrosohydrazine results in increased activity of protein:
- TYR (PMID 10748137)
